Organism: Streptomyces avermitilis (strain ATCC 31267 / DSM 46492 / JCM 5070 / NBRC 14893 / NCIMB 12804 / NRRL 8165 / MA-4680)

Sub-pathway: N-acetyl-alpha-D-glucosamine 1-phosphate from alpha-D-glucosamine 6-phosphate (route II)
Step 2 of 2: Bifunctional protein GlmU, gene glmU (SAV_3561), UniProt Q82HE8, EC 2.7.7.23, 2.3.1.157
  alpha-D-glucosamine 1-phosphate + acetyl-CoA = N-acetyl-alpha-D-glucosamine 1-phosphate + CoA + H(+) [RHEA:13725]
  N-acetyl-alpha-D-glucosamine 1-phosphate + UTP + H(+) = UDP-N-acetyl-alpha-D-glucosamine + diphosphate [RHEA:13509]
  Cofactors: Mg(2+)
  Location: Cytoplasm
  Function: Catalyzes the last two sequential reactions in the de novo biosynthetic pathway for UDP-N-acetylglucosamine (UDP-GlcNAc). The C-terminal domain catalyzes the transfer of acetyl group from acetyl coenzyme A to glucosamine-1-phosphate (GlcN-1-P) to produce N-acetylglucosamine-1-phosphate (GlcNAc-1-P), which is converted into UDP-GlcNAc by the transfer of uridine 5-monophosphate (from uridine 5-triphosphate), a reaction catalyzed by the N-terminal domain.
  Evidence for the pathway: by sequence model

Sub-pathway: UDP-N-acetyl-alpha-D-glucosamine from N-acetyl-alpha-D-glucosamine 1-phosphate
Step 1 of 1: Bifunctional protein GlmU, gene glmU (SAV_3561), UniProt Q82HE8, EC 2.7.7.23, 2.3.1.157
  alpha-D-glucosamine 1-phosphate + acetyl-CoA = N-acetyl-alpha-D-glucosamine 1-phosphate + CoA + H(+) [RHEA:13725]
  N-acetyl-alpha-D-glucosamine 1-phosphate + UTP + H(+) = UDP-N-acetyl-alpha-D-glucosamine + diphosphate [RHEA:13509]
  Cofactors: Mg(2+)
  Location: Cytoplasm
  Function: Catalyzes the last two sequential reactions in the de novo biosynthetic pathway for UDP-N-acetylglucosamine (UDP-GlcNAc). The C-terminal domain catalyzes the transfer of acetyl group from acetyl coenzyme A to glucosamine-1-phosphate (GlcN-1-P) to produce N-acetylglucosamine-1-phosphate (GlcNAc-1-P), which is converted into UDP-GlcNAc by the transfer of uridine 5-monophosphate (from uridine 5-triphosphate), a reaction catalyzed by the N-terminal domain.
  Evidence for the pathway: by sequence model

Pathway: UDP-N-acetyl-alpha-D-glucosamine biosynthesis (nucleotide-sugar biosynthesis) in Streptomyces avermitilis (strain ATCC 31267 / DSM 46492 / JCM 5070 / NBRC 14893 / NCIMB 12804 / NRRL 8165 / MA-4680).
